# Glyceryl tristearate (NF)
KEGG drug D10637

## Properties
* Formula: C57H110O6
* Exact mass: 890.8302
* Mol weight: 891.48

## Efficacy
* Pharmaceutic aid (hardening)

## Cross-references
* CAS: 555-43-1
* PubChem: 254741598
* PDB-CCD: TGL[PDBj]
